Drug: Etonitazene (INN)
KEGG drug D12669

Properties:
  Formula: C22H28N4O3
  Exact mass: 396.2161
  Mol weight: 396.48

Efficacy:
  Analgesic (narcotic), Opioid receptor agonist

Targets:
  OPRM1

Pathways of the targets:
  Neuroactive ligand-receptor interaction (hsa04080)
  Morphine addiction (hsa05032)

Class:
  Neuropsychiatric agent
  DG01564  Opioid receptor agonist
  DG01563  mu-Opioid receptor agonist
  Analgesic
  DG01984  Opioid analgesics

Classification:
  Drug groups > Neuropsychiatric agent > DG01564  Opioid receptor agonist > DG01563  mu-Opioid receptor agonist
  Drug groups > Analgesic > DG01984  Opioid analgesics
  Target-based classification of drugs > G Protein-coupled receptors > Rhodopsin family > Opioid > OPRM1
  Narcotics and psychotropics in Japan [br08308.html] > Narcotics by Control Act Article 2 Table 1 (76 substances)

Comment:
  Benzimidazole derivative

Cross-references:
  CAS: 911-65-9
  PubChem: 497621082
  ChEBI: 234361
